Data on one enzyme class from the literature (BRENDA)
Natural substrates and products in Escherichia coli: p-nitrophenyl 5'-nucleotides + H2O -> p-nitrophenol + nucleoside phosphate (hydrolysis A,C,G,U,T nucleotides) [Spahr 1970]
Substrates and products in Escherichia coli: acetyl adenylate + H2O -> ? [Spahr 1970]; adenosine 5'-p-nitrophenylphosphate + H2O -> p-nitrophenol + AMP [Spahr 1970]; cytidine 5'-p-nitrophenylphosphate + H2O -> p-nitrophenol + CMP [Spahr 1970]; guanosine 5'-p-nitrophenylphosphate + H2O -> p-nitrophenol + GMP [Spahr 1970]; methionyl adenylate + H2O -> ? [Spahr 1970]; thymidine 5'-p-nitrophenylphosphate + H2O -> p-nitrophenol + TMP [Spahr 1970]; uridine 5'-p-nitrophenylphosphate + H2O -> p-nitrophenol + UMP [Spahr 1970]
Metals and ions in Escherichia coli: no metal ions required [Spahr 1970]
Activators (+) in Escherichia coli: Li2SO4 (160% of standard activity at 0.75 M) [Spahr 1970]; NH4Cl (180% of standard activity at 1 M) [Spahr 1970]
Inhibitors (-) in Escherichia coli: alanyl adenylate (competitive inhibition of other substrates) [Spahr 1970]; aminoalkyl adenylate (strongest inhibitor, competitive inhibition of other substrates) [Spahr 1970]; AMP (competitive) [Spahr 1970]; KI (50% loss of activity at 1 M) [Spahr 1970]; lysyl adenylate (competitive inhibition of other substrates) [Spahr 1970]; Methionyl adenylate (competitive inhibition of other substrates) [Spahr 1970]; SDS (complete loss of activity at 6 mM) [Spahr 1970]
KM in Escherichia coli: 0.056 mM for adenosine 5'-p-nitrophenylphosphate [Spahr 1970]; 0.11 mM for guanosine 5'-p-nitrophenylphosphate [Spahr 1970]; 0.65 mM for uridine 5'-p-nitrophenylphosphate [Spahr 1970]; 4 mM for cytidine 5'-p-nitrophenylphosphate [Spahr 1970]; 770 mM for thymidine 5'-p-nitrophenylphosphate [Spahr 1970]
Specific activity in Escherichia coli: 0.0018 µmol/min/mg (crude extract) [Spahr 1970]; 6670 µmol/min/mg (purified enzyme) [Spahr 1970]
Localisation in Escherichia coli: not periplasm [Spahr 1970]
Molecular weight in Escherichia coli: 23000 Da (sedimentation equilibrium method, gel filtration) [Spahr 1970]
pH optimum in Escherichia coli: 7.5-8.5 [Spahr 1970]
pH range in Escherichia coli: 5.5-10.5 (very low activity at pH 5.5 and 10.5) [Spahr 1970]
Temperature optimum in Escherichia coli: 50 °C [Spahr 1970]
Temperature range in Escherichia coli: 10-65 °C (rapid loss of activity above 50°C) [Spahr 1970]
pH stability in Escherichia coli: 7.5 (irreversible inactivation below pH 7.5) [Spahr 1970]
Thermal stability in Escherichia coli: no loss of activity within one day [Spahr 1970]; 65 °C (loss of activity above 65°C, can be restored by cooling down to 0°C) [Spahr 1970]
Stability in Escherichia coli: inactivation by repeated freezing and thawing [Spahr 1970]
Storage in Escherichia coli: -20°C, can be stored for at least one year [Spahr 1970]
Oxidation stability in Escherichia coli: stable towards reducing agents [Spahr 1970]

Enzyme: EC 3.6.1.24: nucleoside phosphoacylhydrolase.
Protein in Escherichia coli: studied in [Spahr 1970]

References:
[Spahr 1970] Spahr, P.F.; Gesteland, R.F. Purification and properties of a new enzyme from Escherichia coli: nucleoside phosphacyl hydrolase (1970), Eur. J. Biochem., 12, 270-284.